P2RX1
Organism: Homo sapiens
Protein name: P2X purinoceptor 1

Ligands in cell-cell communication lists:
- Adenosine triphosphate: listed by MEBOCOST, MetaLinksDB; metabolite receptor; metabolite activation; score 998; PMID 24335194
- ADP: listed by MetaLinksDB; metabolite activation; score 876
- Uridine 5'-diphosphate: listed by MetaLinksDB; metabolite activation; score 824
- Uridine triphosphate: listed by MetaLinksDB; metabolite activation; score 848